One subsystem of iECNA114_1301, a genome-scale metabolic model of Escherichia coli NA114: 1 reaction.
The model file names no subsystems; reactions are grouped by the subsystem or pathway that their identifiers have in BiGG, VMH, KEGG or MetaCyc, so a group may be only a fragment of its pathway.

Boundary reactions, extracellular space, leaves the system: Glycerol.

Subsystem: glycerol degradation I